Enzyme: Transferred to 4.1.2.61
EC 4.2.1.101
Class: Lyases > Carbon-oxygen lyases > Hydro-lyases

[Comment]
  Transferred entry: trans-feruloyl-CoA hydratase. Now included with EC 4.1.2.61, feruloyl-CoA hydratase/lyase

[History]
  EC 4.2.1.101 created 2000, deleted 2020
